MNXR130078: alcohol dehydrogenase (NADP(+))

Reaction: 2-Pyridinylmethanol (MNXM166012) + NADP(+) (MNXM5) = H(+) (MNXM1) + picolinal (MNXM35437) + NADPH (MNXM738702)
Mass and charge balanced.
Compounds:
- 2-Pyridinylmethanol (MNXM166012; chebi:195070), C6H7NO, charge 0, SMILES OCC1=NC=CC=C1
- NADP(+) (MNXM5; chebi:58349), C21H25N7O17P3, charge -3, SMILES NC(=O)C1=CC=C[N+]([C@@H]2O[C@H](COP(=O)([O-])OP(=O)([O-])OC[C@H]3O[C@@H](N4C=NC5=C4N=CN=C5N)[C@H](OP(=O)([O-])[O-])[C@@H]3O)[C@@H](O)[C@H]2O)=C1
- H(+) (MNXM1; mnx:PROTON), H, charge 1, SMILES [H+]
- picolinal (MNXM35437; chebi:73012), C6H5NO, charge 0, SMILES O=CC1=CC=CC=N1
- NADPH (MNXM738702; chebi:57783), C21H26N7O17P3, charge -4, SMILES NC(=O)C1=CN([C@@H]2O[C@H](COP(=O)([O-])OP(=O)([O-])OC[C@H]3O[C@@H](N4C=NC5=C4N=CN=C5N)[C@H](OP(=O)([O-])[O-])[C@@H]3O)[C@@H](O)[C@H]2O)C=CC1
EC numbers: 1.1.1.2 (alcohol dehydrogenase (NADP(+))); 1.1.1.21 (aldose reductase); 1.1.1.65 (pyridoxine 4-dehydrogenase)

The same reaction in each source database:
- SABIO-RK 10826: H+ + NADPH + Pyridine-2-aldehyde = NADP+ + 2-Pyridinylmethanol
